MNXR146630: UDP-N-acetylmuramoyl-L-alanyl-D-glutamate:L-lysine gamma-ligase (ADP-forming)

Reaction: L-lysine (MNXM1364268) + 2 H(+) (MNXM1) + ATP (MNXM3) + UDP-N-acetyl-alpha-D-muramoyl-L-alanyl-D-glutamate (MNXM741611) = ADP (MNXM40333) + UDP-N-acetylmuramoyl-L-alanyl-alpha-D-glutamyl-L-lysine (MNXM739165) + phosphate (MNXM9)
Mass and charge balanced.
EC numbers: 6.3.2.7 (UDP-N-acetylmuramoyl-L-alanyl-D-glutamate--L-lysine ligase)

The same reaction in each source database:
- ModelSEED rxn02009 (UDP-N-acetylmuramoyl-L-alanyl-D-glutamate:L-lysine gamma-ligase (ADP-forming); (ADP-forming); MurE synthetase; R02786; UDP-N-acetylmuramoyl-L-alanyl-D-glutamate-L-lysine ligase; UDP-N-acetylmuramoyl-L-alanyl-D-glutamate-lysine synthetase (alpha-glutamate); UDP-N-acetylmuramoyl-L-alanyl-D-glutamate:L-lysine ligase; UDP-N-acetylmuramoyl-L-alanyl-D-glutamate:L-lysine ligase (ADP-forming); UDP-N-acetylmuramoyl-L-alanyl-D-glutamyl-L-lysine synthetase; UPD-MurNAc-L-Ala-D-Glu:L-Lys ligase; uridine diphospho-N-acetylmuramoylalanyl-D-glutamyllysine synthetase): ATP + L-Lysine + UDP-N-acetylmuramoyl-L-alanyl-D-glutamate = ADP + Phosphate + H+ + UDP-N-acetylmuramoyl-L-alanyl-D-glutamyl-L-lysine
